Relations of Homo sapiens NXT2 in Comparative Toxicogenomics Database, through Pathway Commons
Pathway Commons computed the links between genes from records about chemicals. Many just mean that two genes share a chemical or a treatment in the cited papers.

NXT2 has its expression controlled by NOG [PMID 27188386].
NXT2 is affected by 3-methylcholanthrene [PMID 20348232]; 5-aza-2'-deoxycytidine [PMID 19194470]; 5-azacytidine [PMID 19194470]; CGP 52608 [PMID 28238834]; Copper [PMID 24690739]; acrylamide [PMID 32763439]; aflatoxin B1 [PMID 27153756]; all-trans-retinoic acid [PMID 33167477]; alpha phellandrene [PMID 25075043]; benzo[a]pyrene [PMID 27901495]; cadmium sulfate [PMID 21783983]; cyclosporin A [PMID 25562108]; dicrotophos [PMID 28302478]; disulfiram [PMID 24690739]; dorsomorphin [PMID 27188386]; hydrogen peroxide [PMID 21179406]; methylisothiazolinone [PMID 31629900]; methylmercury chloride [PMID 28001369]; piroxicam [PMID 21858171]; trichostatin A [PMID 24935251, 27188386]; valproic acid [PMID 25979313]; versicolorin A [PMID 32106047]; vorinostat [PMID 27188386]; zoledronic acid [PMID 20977926].
NXT2 is in a complex with AHR; RORA.